A biochemical reaction

Equation
3,6-Anhydro-alpha-L-galactopyranose + NADP+ + H2O <=> 3,6-Anhydro-L-galactonate + NADPH + H+

Compounds
  H2O (C00001, H2O)
  NADPH (C00005, C21H30N7O17P3)
  NADP+ (C00006, C21H29N7O17P3)
  H+ (C00080, H)
  3,6-Anhydro-alpha-L-galactopyranose (C20902, C6H10O5)
  3,6-Anhydro-L-galactonate (C20903, C6H10O6)

Substrate-product pairs
  NADPH / NADP+ (RC00001)
  3,6-Anhydro-alpha-L-galactopyranose / 3,6-Anhydro-L-galactonate (RC03292)

Pathways
  Pentose and glucuronate interconversions (map00040)
  Microbial metabolism in diverse environments (map01120)

This reaction is 3,6-anhydro-alpha-L-galactopyranose:NADP+ 1-oxidoredutase.
KEGG reaction R10862

Enzymes
  3,6-anhydro-alpha-L-galactose dehydrogenase (EC 1.2.1.92)

Orthologs
  3,6-anhydro-alpha-L-galactose dehydrogenase (ahgd, K20548)

Cross-references
  RHEA: 40806
